Reaction: Lysophosphatidyl choline(plasmodium,C18:1) + (chole)sterol ester = Phosphatidyl choline(plasmodium,C16:0,C18:1) + cholesterol
Not balanced or not checked.

The same reaction in each source database:
- BiGG: (chole)sterol ester + Lysophosphatidyl choline(plasmodium,C18:1) = Chsterol c + Phosphatidyl choline(plasmodium,C16:0,C18:1)

Names: Phosphatidyl choline-sterolO-acyl transferase

Source identifiers: BiGG LCAT1e_16_0_18_1
MetaNetX MNXR159107
